A pathway in Homo sapiens.

Steps of the pathway (the order is not curated; it follows the arrows of the diagram):
1. Strand invasion -> RAD54B

Also drawn, without a connecting line: ATM; RPA1 ?; RAD51; BRCA2; RAD52

Gene products (13): POLD3, RAD51, BRCA2, RPA1, NBN, RAD52, POLD4, ATM, RAD54B, MRE11, POLD1, POLD2, RAD50

Pathway name: Homologous recombination
Organism: Homo sapiens. WikiPathways WP186.
Classified as: homologous recombination pathway of double-strand break repair

Homologous recombination, also known as general recombination, is a type of genetic recombination in which nucleotide sequences are exchanged between two similar or identical strands of DNA.

Source: Wikipedia

Proteins on this pathway have targeted assays available via the CPTAC Assay Portal

Diagram labels: Damaged chromatid; Sister chromatid; Pol-delta
References:
- Bruce Alberts et al. (2002) Molecular Biology of the Cell, 4th edition http://www.ncbi.nlm.nih.gov/bookshelf/br.fcgi?book=mboc4&part=A747#A845. ISBN 0-8153-3577-6